SynGO synapse annotation of Sdc2
Organism: Rattus norvegicus
Type: Gene Ontology causal activity model
Rationale: Fig. 7 shows the localization of Syndecan-2 at the synaptic membranes both at the pre- and postsynaptic side. Fig. 8 shows an almost symmetric distribution of immunogold particles. Although peaking at the synaptic membrane, syndecan-2 labeling extends deeper into the presynaptic than the postsynaptic side. "integral component .." was inferred from transmembrane topology of Syndecan-2. Experimental description: "For electron microscopy, pentobarbital-anesthetized (60 mg/kg) male Sprague-Dawley rats (250-350 g) were perfused intraaortically with mixed aldehyde fixatives..." (p.140)
Gene products: Sdc2

Annotated activities:
1. activity of Sdc2 [PMID 9660869]
   occurs in: presynaptic membrane (part of glutamatergic synapse (part of brain)) [PMID 9660869]